Possible Mus musculus genes, matched automatically to the figure's text: oh, Smad4, Smad3

Caption: Proposed mechanism for the anti-pulmonary fibrosis effect of Deglycosylated azithromycin. Deglycosylated azithromycin targeting TGF-β1 downstream Smad3 and MAPK signaling pathway, and then inhibiting fibroblasts activation and EMT process, subsequently ameliorates bleomycin-induced pulmonary fibrosis in mice.
Paper: Deglycosylated Azithromycin Attenuates Bleomycin-Induced Pulmonary Fibrosis via the TGF-β1 Signaling Pathway. Hao Ruan, et al. Molecules. 2021 May;26(9):2820. PMC8126120, F9
Pathway figure: Deglycosylated Azithromycin Attenuates Bleomycin-Induced Pulmonary Fibrosis via the TGFB1 Signaling Pathway
